cytochrome c biogenesis (system II type)

Organisms with evidence: not recorded in this copy
Source: MetaCyc

Identifier: PWY-8146
Synonyms: cytochrome c biogenesis
Pathway class: Cytochrome c Biogenesis; Protein Modification
Linked pathways: protoheme -> heme b biosynthesis I (aerobic)
Expected taxonomic range: Betaproteobacteria; delta/epsilon subdivisions; Cyanobacteriota; Actinobacteria; Bacillota; Viridiplantae

Reaction steps:
1. protoheme + an apo-[c-type cytochrome] => a c-type cytochrome (EC 4.4.1.17; HOLOCYTOCHROME-C-SYNTHASE-RXN)
   enzyme: holocytochrome-c synthase, gene not recorded
2. Apocytochromes-c-Disulfide + Reduced-ResA-Proteins => an apo-[c-type cytochrome] + Oxidized-ResA-Proteins (EC 1.8.4.16; RXN-21403)
   enzyme: protein disulfide reductase, gene not recorded
3. Oxidized-ResA-Proteins + a reduced thioredoxin => Reduced-ResA-Proteins + an oxidized thioredoxin (EC 1.8.4.16; RXN-21406)
   enzyme: thioredoxin:ResA protein disulfide reductase, gene not recorded
